Pathway: L-arginine degradation via AST pathway
Organism: Burkholderia pseudomallei (strain 668)

Class: Amino-acid degradation

Sub-pathway: L-glutamate and succinate from L-arginine
Step 2 of 5: N-succinylarginine dihydrolase, gene astB (BURPS668_2723), UniProt A3NBM6, EC 3.5.3.23
  N(2)-succinyl-L-arginine + 2 H2O + 2 H(+) = N(2)-succinyl-L-ornithine + 2 NH4(+) + CO2 [RHEA:19533]
  Function: Catalyzes the hydrolysis of N(2)-succinylarginine into N(2)-succinylornithine, ammonia and CO(2).
  Evidence for the pathway: by sequence model
Step 4 of 5: N-succinylglutamate 5-semialdehyde dehydrogenase, gene astD (BURPS668_2724), UniProt A3NBM7, EC 1.2.1.71
  N-succinyl-L-glutamate 5-semialdehyde + NAD(+) + H2O = N-succinyl-L-glutamate + NADH + 2 H(+) [RHEA:10812]
  Evidence for the pathway: by sequence model
